Drug: Bitter orange peel (JP17)
KEGG drug D04388
Also called: Powdered bitter orange peel (Non-JPS); Orange peel, bitter; Dried bitter orange peel (TN)

## Properties
  Source: Citrus aurantium
  Component: d-Limonene, Naringin, Neohesperidin, Rhoifolin, Limonin, Pectin, Ligustilide, Butylidenephthalide, Monoterpene alcohols, Monoterpene ester, Monoterlpene carbonyls, Sesquiterpenes, Coumarins, 2-Alkenyls, Nerol

## Efficacy
  Stomachic

## Classification
  Therapeutic category of drugs in Japan > 5  Crude drugs and Chinese medicine formulations > 51  Crude drugs > 510  Crude drugs > 5100  Crude drugs
  Risk category of Japanese OTC drugs > Third-class OTC drugs > Crude drugs > Bitter orange peel
  Crude drugs > Dicot plants: rosids > Rutaceae (rue family)
  Drugs listed in the Japanese Pharmacopoeia > Crude drugs
  Drugs listed in the Japanese Pharmacopoeia > Crude drugs (non-JPS)

## Comment
  Rutaceae (rue family) Citrus aurantium peel
  Major component: Limonene
  Same as: E00031
  Therapeutic category: 5100
  Product: D04388<JP>

## Cross-references
  PubChem: 17398085
  » Japanese version   » Back
